Organism: Homo sapiens
Source: DisGeNet, disease

Members (7):
ASTN2, CALCA, LRP1, MEF2D, PHACTR1, TAC1, TRPM8

Category: Common Migraine